Category: Osteoarthropathy, Primary Hypertrophic
Organism: Homo sapiens
Source: DisGeNet, disease

Members (2):
- HPGD, SLCO2A1